Cfap36 (MGI:MGI:1913994)
GO-CAM causal activity model. Organism: Mus musculus.

Annotated activities:
- Cfap36 has no recorded biological process [no data found: GO_REF:0000015]
- Cfap36 has protein binding; input Rabl2; occurs in testis [physical interaction: PMID 23055941]